Operon: sdsR-pphA
Species: Escherichia coli K-12 MG1655
Database: RegulonDB 14.5
Location: 1922313-1923207, reverse strand
Promoter sequences: the transcription start is the capital letter

Genes in order:
1. sdsR (b4433): small regulatory RNA SdsR
2. pphA (b1838): phosphoprotein phosphatase 1

Transcription units:
- sdsR, from promoter sdsRp (sigma38), start 0 from sdsR, sequence tttttattgaccattttgcacgcaaactggaaaacctggcgtcgtcatctattcttaaagGgcaaggcaactaagcctgca. Strong evidence, PMID 14602901.
- sdsR, pphA, from promoter pphAp (sigma32), start -178 from sdsR, sequence attcagattgatgatcctaacaatcccggcgaaaaaatgagtctggcaccgtttatagaaCgagctgaaaaactctgttaa. Weak evidence.
- sdsR, pphA, from promoter sdsRp (sigma38), start 0 from sdsR, sequence tttttattgaccattttgcacgcaaactggaaaacctggcgtcgtcatctattcttaaagGgcaaggcaactaagcctgca. Strong evidence, PMID 31270363.
